MNXR206213: reaction in the MetaNetX namespace

Reaction: 1-Docosahexenoylglycerophosphocholine (Delta 4, 7, 10, 13, 16, 19), Sn1-Lpc (22:6) (MNXM1560713) [side 1] = 1-Docosahexenoylglycerophosphocholine (Delta 4, 7, 10, 13, 16, 19), Sn1-Lpc (22:6) (MNXM1560713) [side 2]
Mass and charge balanced. Transport between compartments.
Compounds:
- 1-Docosahexenoylglycerophosphocholine (Delta 4, 7, 10, 13, 16, 19), Sn1-Lpc (22:6) (MNXM1560713; vmhM:pcholn226_hs), C30H51NO7P, charge 1, SMILES CCC=CCC=CCC=CCC=CCC=CCC=CCCC(=O)OCC(O)COP(=O)(O)OCC[N+](C)(C)C

The same reaction in each source database:
- VMH PCHLN225_HSt1e: 1-Docosahexenoylglycerophosphocholine (Delta 4, 7, 10, 13, 16, 19), Sn1-Lpc (22:6) [extracellular] => 1-Docosahexenoylglycerophosphocholine (Delta 4, 7, 10, 13, 16, 19), Sn1-Lpc (22:6) [cytosol]
